Enzyme: norbelladine O-methyltransferase
EC 2.1.1.336
Class: Transferases > Transferring one-carbon groups > Methyltransferases
Systematic name: S-adenosyl-L-methionine:norbelladine O-methyltransferase
Also called: N4OMT1 (gene name)

## Reaction
  S-adenosyl-L-methionine + norbelladine = S-adenosyl-L-homocysteine + 4'-O-methylnorbelladine

## Reactions in KEGG
  Norbelladine + S-Adenosyl-L-methionine <=> 4'-O-Methylnorbelladine + S-Adenosyl-L-homocysteine (R08437)

## Substrates
  S-adenosyl-L-methionine; norbelladine

## Products
  S-adenosyl-L-homocysteine; 4'-O-methylnorbelladine

## Pathways
  Isoquinoline alkaloid biosynthesis (map00950)
  Biosynthesis of secondary metabolites (map01110)

## Comment
  The enzyme, characterized from the plants Nerine bowdenii and Narcissus pseudonarcissus (daffodil), participates in the biosynthesis of alkaloids produced by plants that belong to the Amaryllidaceae family.

## Orthologs
  norbelladine O-methyltransferase (N4OMT, K21311)

## History
  EC 2.1.1.336 created 2016

## References
  MANN JD et al. ALKALOIDS AND PLANT METABOLISM. VI. O-METHYLATION IN VITRO OF NORBELLADINE, A PRECURSOR OF AMARYLLIDACEAE ALKALOIDS. J Biol Chem 238:3820-3 (1963) PMID:14109227
  Kilgore MB et al. Cloning and characterization of a norbelladine 4'-O-methyltransferase involved in the biosynthesis of the Alzheimer's drug galanthamine in Narcissus sp. aff. pseudonarcissus. PLoS One 9:e103223 (2014) PMID:25061748
